Organism: Mycoplasma mobile (strain ATCC 43663 / 163K / NCTC 11711) (Mesomycoplasma mobile)

Member: Elongation factor P, gene efp (MMOB5510), UniProt Q6KH93
  Location: Cytoplasm
  Function: Involved in peptide bond synthesis. Stimulates efficient translation and peptide-bond synthesis on native or reconstituted 70S ribosomes in vitro. Probably functions indirectly by altering the affinity of the ribosome for aminoacyl-tRNA, thus increasing their reactivity as acceptors for peptidyl transferase.
  Evidence for the pathway: by sequence model

Pathway: polypeptide chain elongation (protein biosynthesis) in Mycoplasma mobile (strain ATCC 43663 / 163K / NCTC 11711) (Mesomycoplasma mobile).
